Regulator: MAPK13
Type: protein
Organism: Homo sapiens
Identifier: O15264
Protein name: Mitogen-activated protein kinase 13

Targets:
- MAPK13 down-regulates CDC25B (indirect). PMID 11333986
- MAPK13 up-regulates KRT8 by phosphorylation at Ser74. PMID 11788583
- MAPK13 up-regulates TP53 by phosphorylation at Ser46, Ser33. PMID 10581258
- MAPK13 down-regulates the activity of EEF2K by phosphorylation at Ser359, Ser396. PMID 11500363
- MAPK13 down-regulates EEF2K by phosphorylation at Ser359. PMID 18337751
- MAPK13 down-regulates the activity of MAPT by phosphorylation. PMID 9199504
- MAPK13 down-regulates PRKD1 by phosphorylation. PMID 19135240
- MAPK13 down-regulates the activity of RCSD1 by phosphorylation at Ser68. PMID 15850461
- MAPK13 down-regulates STMN1 by phosphorylation at Ser38, Ser25. PMID 8325880, PMID 8125092
- MAPK13 down-regulates the activity of TP53BP1 by phosphorylation at Thr1609. PMID 24703952